Pathway figure: Multifaceted roles of BC1 in the scope of viral pathogenesis
Paper: Multifaceted role of geminivirus associated betasatellite in pathogenesis. Prabu Gnanasekaran, et al. Mol Plant Pathol. 2019 Jul;20(7):1019-1033. PMC6589721, F2
Possible Homo sapiens genes, matched automatically to the figure's text: SLTM, CUL1, AHCY, SKP1, LIN9, RBX1, ACSM3, FBXO7

Caption: Multifaceted roles of βC1 in the scope of viral pathogenesis. A schematic model depicting the roles of pathogenicity determinant, βC1 in successful pathogenesis. In the host cell, βC1 interacts with ASYMMETRIC LEAVES 1 (AS1) in the molecular disguise of ASYMMETRIC LEAVES 2 (AS2), thereby affecting the jasmonic acid (JA) response and the leaf polarity leading to symptom development (1). The interaction of βC1 with MYC2 diminishes the dimerization of MYC2 and subsequent downstream expression of terpene biosynthesis genes is hampered (2). The βC1 protein‐mediated inhibition of syntheses of JA and terpenes attributes to its influences on virus‐host‐vector tripartite interaction. βC1 acts as a strong suppressor of RNA silencing and affects both transcriptional and post‐transcriptional gene silencing (TGS and PTGS) machinery of the host. βC1 suppresses PTGS by inducing the host rgs‐CAM expression and repressing RDR6 (3). βC1 suppresses TGS by interacting with S‐adenosyl homocysteine hydrolase (SAHH), a methyl cycle enzyme. βC1 inhibits SAHH enzyme activity and eventually impedes the production of S‐adenosyl homocysteine (SAM), an active methyl group donor for methylation (4). As a defence mechanism, host SnRK1 protein phosphorylates βC1, thereby inactivating its ability to act as a suppressor of TGS and PTGS (5). The host RING‐E3 ubiquitin‐ligase (RFP1) polyubiquitinates and degrade the βC1 protein through the ubiquitin/26S proteasome system. βC1 interferes with host ubiquitin‐proteasome pathway via interaction with ubiquitin conjugase E2 (6). βC1 interacts with SKP1 inhibiting SKP1‐CUL1 interaction, and obstructs the SCF‐E3 ligase complex formation, and subsequently preventing the UPS‐mediated viral protein degradation (7). The chloroplast‐mediated defence response is hampered as the ultrastructure and function of the organelle are damaged. The expression of various important host genes including those involved in photosynthesis and defence are impeded by βC1 (8). Differential regulation of diverse set miRNAs that are responsive to betasatellite infection contributes to disease symptom development (9). The various strategies adopted by βC1 to counter the plant defence correlate to its role in pathogenicity determination, the establishment of disease and the symptom development. CH3 indicates methylation, (P) indicated phosphorylation, and (U) indicates ubiquitination.
